two-component system, LytTR family, low-concentration pyruvate sensor kinase
KEGG ortholog K27882
Symbol: btsS
EC: 2.7.13.3

Pathways:
* Two-component system (map02020)

Functional classification:
* KEGG Orthology (KO) > Brite Hierarchies > Protein families: metabolism > Protein kinases
* KEGG Orthology (KO) > Brite Hierarchies > Protein families: signaling and cellular processes > Two-component system
* Enzymes > 2. Transferases > 2.7  Transferring phosphorus-containing groups > 2.7.13  Protein-histidine kinases > 2.7.13.3  histidine kinase
* Protein kinases > Histidine kinases > LytTR family [OT]
* Two-component system > LytTR family > BtsS-BtsR (pyruvate reutilization)

Genes in model organisms:
* Escherichia coli K-12 MG1655: btsS

Cross-references:
* COG: COG3275
* GO: 0000155

References:
* Miyake Y et al. Regulatory roles of pyruvate-sensing two-component system PyrSR (YpdAB) in Escherichia coli K-12. FEMS Microbiol Lett 366:5281236 (2019) doi:10.1093/femsle/fnz009
* Behr S et al. Identification of a High-Affinity Pyruvate Receptor in Escherichia coli. Sci Rep 7:1388 (2017) doi:10.1038/s41598-017-01410-2
* Fried L et al. Identification of a target gene and activating stimulus for the YpdA/YpdB histidine kinase/response regulator system in Escherichia coli. J Bacteriol 195:807-15 (2013) doi:10.1128/JB.02051-12
